3-iodo-2-propynylbutylcarbamate
Oncorhynchus kisutch, Comparative Toxicogenomics Database, MeSH C106572

3-iodo-2-propynylbutylcarbamate results in increased activity of protein:
- ACHE (PMID 15261450)
